Curated chemical-gene interactions, Comparative Toxicogenomics Database
Organism: Cavia porcellus

The compound binds to protein:
- HTR1B (PMID 11888550)

Compound: anpirtoline (MeSH C075631)
